numbl (ZFIN:ZDB-GENE-051113-340)
Organism: Danio rerio
Type: Gene Ontology causal activity model

Annotated activities:
- numbl acts causally upstream of or within determination of left/right symmetry [direct assay: PMID 16701985]
- numbl acts causally upstream of or within primitive erythrocyte differentiation [genetic interaction: PMID 21179188]
- numbl acts causally upstream of or within negative regulation of Notch signaling pathway [genetic interaction: PMID 16701985]
Other statements:
- numbl (located in cytoplasm) [direct assay: PMID 16493689]